Reaction pattern (SMIRKS) and its reactant and product patterns
[#8:4]([H])-[#6;D3,D4H1;R0:1]([H])(-[#6:2])!@-[#6:3]-[#6:8](=[O:10])-[#6:7](-[#8-:6])=[O:9]>>[#6:3]-[#6:8](=[O:10])-[#6:7](-[#8-:6])=[O:9].[#6:2]-[#6:1](-[#8-])=[O:4]
[#8:4]([H])-[#6;D3,D4H1;R0:1]([H])(-[#6:2])!@-[#6:3]-[#6:8](=[O:10])-[#6:7](-[#8-:6])=[O:9]
[#6:3]-[#6:8](=[O:10])-[#6:7](-[#8-:6])=[O:9].[#6:2]-[#6:1](-[#8-])=[O:4]

Rule bt0352-4297.1: 1-Methyl-2-oxo derivative + 2-Oxopent-4-enoate derivative > Acetate + RH + Pyruvate derivative + Acetaldehyde or Ketone